MNXR149542: R06359

Reaction: Neoabietal (MNXM5847) = neoabietic acid (MNXM741141)
Not balanced or not checked.

The same reaction in each source database:
- ModelSEED rxn04232 (R06359): Neoabietal = Neoabietic acid
